MNXR109230: R04933

Reaction: 3-selenino-L-alanine (MNXM10124) = L-selenocysteine (MNXM732923)
Not balanced or not checked.
Compounds:
- 3-selenino-L-alanine (MNXM10124; chebi:28454), C3H7NO4Se, charge 0, SMILES N[C@@H](C[Se](=O)O)C(=O)O
- L-selenocysteine (MNXM732923; chebi:57843), C3H7NO2Se, charge 0, SMILES [NH3+][C@@H](C[SeH])C(=O)[O-]

The same reaction in each source database:
- KEGG R04933: L-Selenocysteine <=> Selenocysteine seleninic acid
- ModelSEED rxn11634 (R04933): Selenocysteine = 3-Seleninoalanine
